OFD1: pathway-derived functional interactions
Reactome functional interaction network. Organism: Homo sapiens.

OFD1 acts on [activation] GLI1, GLI2, GLI3, SUFU.
OFD1 acts on [catalysis] RAB8A.
OFD1 is acted on by [activation] SEPTIN2.
OFD1 is acted on by [catalysis, same complex, shared input] PLK1.
OFD1 is functionally linked, without direction, to [same complex, shared input] AHI1, AJUBA, B9D1, B9D2, BORA, C2CD3, CC2D2A, CEP164, CEP83, CEP89, FBF1, HMMR, MARK4, MKS1, MZT1, MZT2A, MZT2B, NEDD1, NME7, NPHP1, NPHP4, NUMA1, RAB11A, RAB3IP, RPGRIP1L, SCLT1, TCTN1, TCTN2, TCTN3, TMEM216, TMEM67, TPX2, TTBK2, TUBG1, TUBG2, TUBGCP2, TUBGCP3, TUBGCP4, TUBGCP5, TUBGCP6.
OFD1 is functionally linked, without direction, to [same complex] ACTR1A, AKAP9, ALMS1, AURKA, CCP110, CDK1, CDK5RAP2, CEP131, CEP135, CEP152, CEP162, CEP192, CEP250, CEP290, CEP41, CEP43, CEP57, CEP63, CEP70, CEP72, CEP76, CEP78, CEP97, CETN2, CKAP5, CLASP1, CNTRL, CPAP, CSNK1D, CSNK1E, DCTN1, DCTN2, DCTN3, DYNC1H1, DYNC1I2, DYNLL1, HAUS1, HAUS2, HAUS3, HAUS4, HAUS5, HAUS6, HAUS7, HAUS8, HSP90AA1, IQCB1, KIF24, MAPRE1, NDE1, NEK2, NINL, ODF2, PAFAH1B1, PCM1, PCNT, PLK4, PPP2R1A, PRKACA, PRKAR2B, SDCCAG8, SFI1, SSNA1, TUBA1A, TUBA4A, TUBB, TUBB4A, TUBB4B, YWHAE, YWHAG.
OFD1 is functionally linked, without direction, to [same reaction] DYNC2H1, FUZ, IFT122, IFT172, IFT52, IFT57, IFT88, INTU, KIF3A, KIF7, TTC21B.